Nalorphine
Anura, Comparative Toxicogenomics Database, MeSH D009269

Effects on cell and tissue processes:
- Nalorphine inhibits the reaction [azidomorphine results in decreased chemical synaptic transmission], in Ganglia, Sympathetic (PMID 6122334)
- Nalorphine inhibits the reaction [Fentanyl results in decreased chemical synaptic transmission], in Ganglia, Sympathetic (PMID 6122334)
- Nalorphine inhibits the reaction [Methadone results in decreased chemical synaptic transmission], in Ganglia, Sympathetic (PMID 6122334)
- Nalorphine inhibits the reaction [Oxycodone results in decreased chemical synaptic transmission], in Ganglia, Sympathetic (PMID 6122334)
